kuwanon H
Rattus norvegicus, Comparative Toxicogenomics Database, MeSH C095195

Interactions in context:
- kuwanon H inhibits the reaction [GRP protein binds to NMBR protein] (PMID 7646517)
